Organism: Xanthomonas campestris pv. campestris (strain ATCC 33913 / DSM 3586 / NCPPB 528 / LMG 568 / P 25)

Sub-pathway: glycolate from 2-phosphoglycolate
Step 1 of 1: Phosphoglycolate phosphatase, gene gph (XCC2268), UniProt Q8P8H3, EC 3.1.3.18
  2-phosphoglycolate + H2O = glycolate + phosphate [RHEA:14369]
  Cofactors: Mg(2+)
  Evidence for the pathway: by sequence model

Pathway: glycolate biosynthesis (organic acid metabolism) in Xanthomonas campestris pv. campestris (strain ATCC 33913 / DSM 3586 / NCPPB 528 / LMG 568 / P 25).
